MNXR196362: UDP-alpha-D-galactose:alpha-D-GalNAc-(1->3)-alpha-D-GalNAc-diphospho-ditrans,octacis-undecaprenol beta-1,3-galactosyltransferase

Reaction: UDP (MNXM1102128) + beta-D-Gal-(1->3)-alpha-D-GalNAc-(1->3)-alpha-D-GalNAc-diphospho-ditrans,octacis-undecaprenol (MNXM1368168) + H(+) (MNXM1) = UDP-alpha-D-galactose (MNXM1104754) + alpha-D-GalNAc-(1->3)-alpha-D-GalNAc-diphospho-ditrans,octacis-undecaprenol (MNXM1368164)
Mass and charge balanced.
EC numbers: 2.4.1.122 (N-acetylgalactosaminide beta-1,3-galactosyltransferase)

The same reaction in each source database:
- KEGG R10436 (UDP-alpha-D-galactose:alpha-D-GalNAc-(1->3)-alpha-D-GalNAc-diphospho-ditrans,octacis-undecaprenol beta-1,3-galactosyltransferase): UDP-alpha-D-galactose + alpha-D-GalNAc-(1->3)-alpha-D-GalNAc-diphospho-ditrans,octacis-undecaprenol <=> UDP + beta-D-Gal-(1->3)-alpha-D-GalNAc-(1->3)-alpha-D-GalNAc-diphospho-ditrans,octacis-undecaprenol
